LMO3 (LIM domain only 3 (rhombotin-like 2))
Signalling relations curated in SPIKE. Organism: Homo sapiens.

Upstream: CREB1 activates (+) LMO3 by transcription regulation. CREB1 TF target genes [Sherman 2010, PMID 20864035]
Interacts with: GABPB1 (IP) [PMID 16189514, 16713569]; PHC2 (IP) [PMID 16189514, 16713569]; MDFI (IP) [PMID 16713569]; HNRNPC (IP) [PMID 16189514, 16713569]; LDB1 (IP) [PMID 16189514, 16713569]; MBIP (IP) [PMID 16713569]; RORA (IP) [PMID 16713569]; HNRNPM (IP) [PMID 16189514, 16713569]; CCDC85B (Y2H) [PMID 16189514]; ZBTB43 (IP) [PMID 16189514, 16713569]; AIMP2 (Y2H) [PMID 16189514]; CARF (IP) [PMID 16189514, 16713569]; RALYL (Y2H) [PMID 16189514]; CEP170P1 (Y2H) [PMID 16189514, 17145710]; ZBTB8A (IP) [PMID 16189514, 16713569]; RFX6 (IP) [PMID 16189514, 16713569]